vanillin and vanillate degradation I (MetaCyc pathway; reactions matched in BKMS-react)

- benzaldehyde dehydrogenase (NAD+) (EC 1.2.1.28) [Homo sapiens ALDH1A1, ALDH1B1, ALDH3A1, ALDH3B1; Mus musculus Aldh1a1, Aldh1b1, Aldh3a1, Aldh3b1; Bacillus subtilis subsp. subtilis str. 168 yfmT]; aryl-aldehyde dehydrogenase (EC 1.2.1.29); aldehyde dehydrogenase (NAD+) (EC 1.2.1.3) [Homo sapiens ALDH1A1, ALDH1B1, ALDH3A2, ALDH3B2, ALDH7A1, ALDH9A1, ALDH2; Mus musculus Aldh1a1, Aldh1a7, Aldh1b1, Aldh3a2, Aldh3b2, Aldh3b3, Aldh7a1, Aldh9a1, Aldh2; Saccharomyces cerevisiae S288C ALD2, ALD3, HFD1; Arabidopsis thaliana ALDH22A1, ALDH2B4, ALDH2B7, ALDH2C4, ALDH3F1, ALDH3H1, ALDH3I1, ALDH7B4; Bacillus subtilis subsp. subtilis str. 168 ywdH, aldX, dhaS, aldY]; 4-hydroxybenzaldehyde dehydrogenase (NAD+) (EC 1.2.1.64) [Saccharomyces cerevisiae S288C HFD1]; vanillin dehydrogenase (EC 1.2.1.67) [Bacillus subtilis subsp. subtilis str. 168 yfmT]; benzaldehyde dehydrogenase (NADP+) (EC 1.2.1.7) [Homo sapiens ALDH3A1, ALDH3B1; Mus musculus Aldh3a1, Aldh3b1]: vanillin + NAD+ + H2O = vanillate + NADH + H+
   note: natural substrates
   ids: KEGG R05699; MetaCyc 1.2.1.67-RXN; BRENDA BR22618
- vanillate/3-O-methylgallate O-demethylase (EC 2.1.1.341): vanillate + tetrahydrofolate = protocatechuate + 5-methyltetrahydrofolate
   note: natural substrates
   ids: MetaCyc RXN-2; BRENDA BR52053
Gene names in square brackets are Swiss-Prot proteins with that EC number.